quercetin 3-O-glucuronide
Rattus norvegicus, Comparative Toxicogenomics Database, MeSH C443401

Interactions in context:
- quercetin 3-O-glucuronide inhibits the reaction [[Oleic Acid co-treated with Palmitic Acid] results in decreased expression of ACADM mRNA] (PMID 26190035)
- [quercetin 3-O-glucuronide co-treated with 3-methylquercetin co-treated with Quercetin] results in increased expression of CAT mRNA (PMID 25716194)
- [quercetin 3-O-glucuronide co-treated with 3-methylquercetin co-treated with Quercetin] results in increased expression of CAT protein (PMID 25716194)
- quercetin 3-O-glucuronide inhibits the reaction [[Oleic Acid co-treated with Palmitic Acid] results in decreased expression of CPT1A mRNA] (PMID 26190035)
- quercetin 3-O-glucuronide inhibits the reaction [Dietary Fats results in increased expression of FAS mRNA] (PMID 26190035)
- quercetin 3-O-glucuronide inhibits the reaction [[Oleic Acid co-treated with Palmitic Acid] results in increased expression of FAS mRNA] (PMID 26190035)
- [quercetin 3-O-glucuronide co-treated with 3-methylquercetin co-treated with Quercetin] results in increased expression of GCLC mRNA (PMID 25716194)
- [quercetin 3-O-glucuronide co-treated with 3-methylquercetin co-treated with Quercetin] results in increased expression of GCLC protein (PMID 25716194)
- [quercetin 3-O-glucuronide co-treated with 3-methylquercetin co-treated with Quercetin] results in increased expression of HMOX1 mRNA (PMID 25716194)
- [quercetin 3-O-glucuronide co-treated with 3-methylquercetin co-treated with Quercetin] results in increased expression of HMOX1 protein (PMID 25716194)
- quercetin 3-O-glucuronide inhibits the reaction [[Oleic Acid co-treated with Palmitic Acid] results in increased expression of IL1B protein] (PMID 26190035)
- quercetin 3-O-glucuronide inhibits the reaction [Dietary Fats results in decreased expression of PPARA protein] (PMID 26190035)
- quercetin 3-O-glucuronide inhibits the reaction [[Oleic Acid co-treated with Palmitic Acid] results in decreased expression of PPARA mRNA] (PMID 26190035)
- quercetin 3-O-glucuronide inhibits the reaction [[Oleic Acid co-treated with Palmitic Acid] results in decreased expression of PPARA protein] (PMID 26190035)
- quercetin 3-O-glucuronide inhibits the reaction [Dietary Fats results in increased expression of SREBF1 mRNA] (PMID 26190035)
- quercetin 3-O-glucuronide inhibits the reaction [[Oleic Acid co-treated with Palmitic Acid] results in increased expression of SREBF1 mRNA] (PMID 26190035)
- quercetin 3-O-glucuronide inhibits the reaction [[Oleic Acid co-treated with Palmitic Acid] results in increased expression of TNF protein] (PMID 26190035)

Effects on cell and tissue processes:
- quercetin 3-O-glucuronide inhibits the reaction [[Oleic Acid co-treated with Palmitic Acid] results in increased apoptotic process], in Hepatocytes, Cells, Cultured (PMID 26190035)
- quercetin 3-O-glucuronide inhibits the reaction [Dietary Fats results in increased cholesterol biosynthetic process], in Serum (PMID 26190035)
- quercetin 3-O-glucuronide inhibits the reaction [[Oleic Acid co-treated with Palmitic Acid] results in increased lipid biosynthetic process], in Hepatocytes, Cells, Cultured (PMID 26190035)
- quercetin 3-O-glucuronide inhibits the reaction [Dietary Fats results in increased triglyceride biosynthetic process], in Serum (PMID 26190035)
- quercetin 3-O-glucuronide inhibits the reaction [[Oleic Acid co-treated with Palmitic Acid] results in increased triglyceride biosynthetic process], in Hepatocytes, Cells, Cultured (PMID 26190035)
- quercetin 3-O-glucuronide inhibits the reaction [Ditiocarb inhibits the reaction [Acetylcholine inhibits the reaction [Phenylephrine results in increased vasoconstriction]]], in Aorta (PMID 18801486)
- quercetin 3-O-glucuronide inhibits the reaction [Ditiocarb inhibits the reaction [Nitric Oxide inhibits the reaction [Phenylephrine results in increased vasoconstriction]]], in Aorta (PMID 18801486)
- quercetin 3-O-glucuronide inhibits the reaction [EDN1 protein inhibits the reaction [Acetylcholine inhibits the reaction [Phenylephrine results in increased vasoconstriction]]], in Aorta (PMID 18801486)
